Reaction: H+ + NADPH + O2 + 7-Ethoxycoumarin <-> H2O + NADP+ + Acetaldehyde + Umbelliferone (SABIO-RK)
MetaNetX Reaction: MNXR132906

Homo sapiens: unspecific monooxygenase (EC 1.14.14.1), CYP2A6 (P11509). Source: Kinetic Analysis of Oxidation of Coumarins by Human Cytochrome P450 2A6 (PMID 15665333).
  NADPH + 7-Ethoxycoumarin + O2 + H+ => NADP+ + Umbelliferone + Acetaldehyde + H2O; tissue liver; recombinant; pH 7.4, 37 °C; kcat 0.045 ± 0.003 s^-1, Km(7-Ethoxycoumarin) 3.9e-05 ± 7e-06 M, concentration(unknown compound) 2.5e-08 M, concentration(7-Ethoxycoumarin) 0 to 0.0002 M
  O2 + H+ + NADPH + 7-Ethoxycoumarin => H2O + NADP+ + Umbelliferone + Acetaldehyde; tissue liver; recombinant; pH 7.4, 37 °C; concentration(7-Ethoxycoumarin) 0 to 0.0002 M, Km(7-Ethoxycoumarin) 1e-05 ± 4e-06 M, kcat 0.033 ± 0.003 s^-1, concentration(Cytochrome b5) 2.5e-08 M, concentration(unknown compound) 2.5e-08 M
  O2 + H+ + NADPH + 7-Ethoxycoumarin => NADP+ + Umbelliferone + H2O + Acetaldehyde; tissue liver; recombinant; pH 7.4, 37 °C; kcat 0.005667 ± 0.0003333 s^-1, Km(7-Ethoxycoumarin) 3.5e-05 ± 4e-06 M, concentration(unknown compound) 2.5e-08 M, concentration(7-Ethoxycoumarin) 0 to 0.0002 M
Oryctolagus cuniculus: unspecific monooxygenase (EC 1.14.14.1), CYP2B4 (P00178), NCP1 (P16603). Source: Differential redox and electron-transfer properties of purified yeast, plant and human NADPH-cytochrome P-450 reductases highly modulate cytochrome P-450 activities (PMID 9990323).
  NADPH + H+ + 7-Ethoxycoumarin + O2 => Acetaldehyde + NADP+ + H2O + Umbelliferone; activated by Cytochrome b5, NADPH-cytochrome P450 reductase; rate law Michaelis-Menten; 30 °C; kcat 0.11 ± 0.008333 s^-1, concentration(NADPH) 0.00014 M, concentration(7-Ethoxycoumarin) 0.0002 M, concentration(NADPH-cytochrome P450 reductase) 0 to 1e-07 M, Km(NADPH-cytochrome P450 reductase) 2.8e-08 ± 2e-09 M
Oryctolagus cuniculus: unspecific monooxygenase (EC 1.14.14.1), POR (P16435), CYP2B4 (P00178). Source: Differential redox and electron-transfer properties of purified yeast, plant and human NADPH-cytochrome P-450 reductases highly modulate cytochrome P-450 activities (PMID 9990323).
  O2 + 7-Ethoxycoumarin + NADPH + H+ => H2O + Umbelliferone + Acetaldehyde + NADP+; activated by NADPH-cytochrome P450 reductase, Cytochrome b5; rate law Michaelis-Menten; 30 °C; Km(NADPH-cytochrome P450 reductase) 4e-09 ± 8e-10 M, concentration(7-Ethoxycoumarin) 0.0002 M, concentration(NADPH-cytochrome P450 reductase) 0 to 1e-07 M, concentration(NADPH) 0.00014 M, kcat 0.03 ± 0.005 s^-1
  O2 + 7-Ethoxycoumarin + H+ + NADPH => NADP+ + Umbelliferone + Acetaldehyde + H2O; activated by NADPH-cytochrome P450 reductase; rate law Michaelis-Menten; 30 °C; concentration(NADPH) 0.00014 M, kcat 0.006667 s^-1, concentration(NADPH-cytochrome P450 reductase) 0 to 1e-07 M, concentration(7-Ethoxycoumarin) 0.0002 M
Oryctolagus cuniculus: unspecific monooxygenase (EC 1.14.14.1), ATR1 (Q9SB48), CYP2B4 (P00178). Source: Differential redox and electron-transfer properties of purified yeast, plant and human NADPH-cytochrome P-450 reductases highly modulate cytochrome P-450 activities (PMID 9990323).
  7-Ethoxycoumarin + O2 + H+ + NADPH => NADP+ + Umbelliferone + Acetaldehyde + H2O; activated by NADPH-cytochrome P450 reductase, Cytochrome b5; rate law Michaelis-Menten; 30 °C; concentration(NADPH) 0.00014 M, concentration(7-Ethoxycoumarin) 0.0002 M, kcat 0.04667 ± 0.005 s^-1, concentration(NADPH-cytochrome P450 reductase) 0 to 1e-07 M, Km(NADPH-cytochrome P450 reductase) 2.2e-08 ± 2e-09 M
Oryctolagus cuniculus: unspecific monooxygenase (EC 1.14.14.1), ATR2 (Q9SUM3), CYP2B4 (P00178). Source: Differential redox and electron-transfer properties of purified yeast, plant and human NADPH-cytochrome P-450 reductases highly modulate cytochrome P-450 activities (PMID 9990323).
  O2 + 7-Ethoxycoumarin + H+ + NADPH => Acetaldehyde + H2O + Umbelliferone + NADP+; activated by Cytochrome b5, NADPH-cytochrome P450 reductase; rate law Michaelis-Menten; 30 °C; concentration(NADPH) 0.00014 M, concentration(7-Ethoxycoumarin) 0.0002 M, kcat 0.01667 ± 0.001667 s^-1, Km(NADPH-cytochrome P450 reductase) 8e-09 ± 8e-10 M, concentration(NADPH-cytochrome P450 reductase) 0 to 1e-07 M